# type III protein arginine methyltransferase
KEGG ortholog K11438
Symbol: PRMT7
EC: 2.1.1.321

## Reactions catalysed
S-Adenosyl-L-methionine + Protein-L-arginine <=> S-Adenosyl-L-homocysteine + Protein N(omega)-methyl-L-arginine (R11216)

## Diseases
Syndromic disorder with short stature (H02481)

## Functional classification
KEGG Orthology (KO) > Brite Hierarchies > Protein families: genetic information processing > Chromosome and associated proteins
Enzymes > 2. Transferases > 2.1  Transferring one-carbon groups > 2.1.1  Methyltransferases > 2.1.1.321  type III protein arginine methyltransferase
Chromosome and associated proteins > Eukaryotic type > Histone modification proteins > HMTs (histone methyltransferases) > PRMTs (protein arginine metyltransferases)

## Genes in model organisms
Homo sapiens (human): PRMT7
Mus musculus (house mouse): Prmt7
Drosophila melanogaster (fruit fly): Art7
Caenorhabditis elegans (nematode): prmt-7
Arabidopsis thaliana (thale cress): PRMT7
Rattus norvegicus (rat): Prmt7
Danio rerio (zebrafish): prmt7
Oryza sativa japonica (Japanese rice): OsJ_19828

## Cross-references
GO: 0016274

## References
Lee JH et al. PRMT7, a new protein arginine methyltransferase that synthesizes symmetric dimethylarginine. J Biol Chem 280:3656-64 (2005) doi:10.1074/jbc.M405295200
